Causal activity model. Organism: Mus musculus.

1. activity of Ormdl3 [PMID 31880535]
   negatively regulates (-) step 2 (serine C-palmitoyltransferase activity) [PMID 31880535]

2. serine C-palmitoyltransferase activity
   occurs in: brain [PMID 31880535]

3. activity of Ormdl3 [PMID 31880535]
   is causally upstream of step 4 (regulation of sphingolipid biosynthetic process) [PMID 31880535]

4. regulation of sphingolipid biosynthetic process
   input: sphinganine [PMID 31880535]; dihydroceramide [PMID 31880535]; sphingosine [PMID 31880535]
   occurs in: brain [PMID 31880535]

5. activity of Ormdl3 [PMID 31880535]
   is causally upstream of step 6 (regulation of ceramide biosynthetic process) [PMID 31880535]

6. regulation of ceramide biosynthetic process
   occurs in: brain [PMID 31880535]

7. activity of Ormdl3 [PMID 31880535]
   is causally upstream of step 8 (sphingomyelin biosynthetic process) [PMID 31880535]

8. sphingomyelin biosynthetic process
   occurs in: sciatic nerve [PMID 31880535]

9. activity of Ormdl3 [PMID 31880535]
   is causally upstream of motor behavior [PMID 31880535]

10. activity of Ormdl3 [PMID 31880535]
   is causally upstream of step 11 (myelination) [PMID 31880535]

11. myelination
   occurs in: sciatic nerve [PMID 31880535]

12. activity of Ormdl1 [PMID 31880535]
   is causally upstream of step 13 (regulation of sphingolipid biosynthetic process) [PMID 31880535]

13. regulation of sphingolipid biosynthetic process
   input: sphingosine [PMID 31880535]; dihydroceramide [PMID 31880535]; sphinganine [PMID 31880535]
   occurs in: brain [PMID 31880535]

14. activity of Ormdl1 [PMID 31880535]
   is causally upstream of step 15 (regulation of ceramide biosynthetic process) [PMID 31880535]

15. regulation of ceramide biosynthetic process
   occurs in: brain [PMID 31880535]

16. activity of Ormdl1 [PMID 31880535]
   is causally upstream of step 17 (sphingomyelin biosynthetic process) [PMID 31880535]

17. sphingomyelin biosynthetic process
   occurs in: sciatic nerve [PMID 31880535]

18. activity of Ormdl1 [PMID 31880535]
   is causally upstream of motor behavior [PMID 31880535]

19. activity of Ormdl1 [PMID 31880535]
   is causally upstream of step 20 (myelination) [PMID 31880535]

20. myelination
   occurs in: sciatic nerve [PMID 31880535]
Other statements:
- Ormdl3
- brain
- dihydroceramide
- molecular_function
- regulation of ceramide biosynthetic process
- regulation of sphingolipid biosynthetic process
- sciatic nerve
- sphinganine
- sphingomyelin biosynthetic process
- sphingosine

Gene products: Ormdl1, Ormdl3

Model: PMID:31880535_LN_enabled by Ormdl3 Mmus